Bioactive Potential of Minor Italian Olive Genotypes from Apulia, Sardinia and Abruzzo
Bioactive Potential of Minor Italian Olive Genotypes from Apulia, Sardinia and Abruzzo. Wilma Sabetta, et al. Foods. 2021 Jun;10(6):1371. PMC8231923, F4

Simplified representation of the biosynthetic pathway of some important olive polyphenols. The previously identified enzymes and reactions (A) as well as the recently identified ones, with additional steps in the biosynthesis (B), are reported. Abbreviations: 3,4-DHPEA-EDA: elenolic acid linked to 3,4-dihydroxyphenyl ethanol (3,4-DHPEA); 4-HPA: 4-hydroxyphenylacetic acid; 3,4-DHPA: 3,4-dihydroxyphthalic acid; TYRD: tyrosine/DOPA decarboxylase; PPO: polyphenol oxidase; CuAO: copper amine oxidase; ALDH: alcohol dehydrogenase; DCC: DOPA decarboxylase; PAR: phenylacetaldehyde reductase. Adapted from [,].
